Sugt1 (MGI:MGI:1915205)
Organism: Mus musculus
Type: Gene Ontology causal activity model

Annotated activities:
- Sugt1 has lncRNA binding; input Snhg15 [PMID 32483152]
- Sugt1 acts causally upstream of or within skeletal muscle satellite cell proliferation [PMID 32483152]
- Sugt1 acts causally upstream of or within spindle organization (occurs in cellular_component; occurs in myoblast) [PMID 32483152]
- Sugt1 acts causally upstream of or within kinetochore assembly [PMID 32483152]
Other statements:
- Sugt1 (located in cytoplasm (part of myoblast)) [PMID 32483152]
- Sugt1 (located in kinetochore (part of myoblast; existence overlaps mitotic prometaphase)) [PMID 32483152]
- Sugt1 (part of protein-containing complex) [PMID 23184943]